Inpp5b (MGI:MGI:103257)
Organism: Mus musculus
Type: Gene Ontology causal activity model

Annotated activities:
- Inpp5b has inositol-polyphosphate 5-phosphatase activity [sequence orthology: PMID 9525932]
- Inpp5b acts causally upstream of or within spermatogenesis [mutant phenotype: PMID 11784089]
- Inpp5b acts causally upstream of or within in utero embryonic development [genetic interaction: PMID 20195868]
- Inpp5b acts causally upstream of or within flagellated sperm motility [mutant phenotype: PMID 11784089]
- Inpp5b acts causally upstream of or within regulation of protein processing [mutant phenotype: PMID 11784089]
Other statements:
- Inpp5b (located in cytosol) [direct assay: PMID 9525932]
- Inpp5b (located in membrane) [direct assay: PMID 9525932]